ZDHHC11B (Homo sapiens): relations recorded in Comparative Toxicogenomics Database

ZDHHC11B is affected by N(alpha)-methyl-L-tryptophan [PMID 31054353]; clothianidin [PMID 31626844].